MNXR202202: reaction in the MetaNetX namespace

Reaction: epierythrostominol [side 1] = epierythrostominol [side 2]
Mass and charge balanced. Transport between compartments.

The same reaction in each source database:
- Rhea 74995: epierythrostominol(in) = epierythrostominol(out)
